A compound

Properties
  Formula: C20H21F3N2O5
  Exact mass: 426.1403
  Mol weight: 426.3864

Classification
  Pesticides > Pesticides > Insecticides > Acaricides

Name of this compound: Fluacrypyrim
KEGG compound C18595

Cross-references
  CAS: 229977-93-9
  PubChem: 124489269
  ChEBI: 38591
